nitrogenase molybdenum-cofactor synthesis protein NifE
KEGG ortholog K02587
Symbol: nifE

Functional classification:
- KEGG Orthology (KO) > Not Included in Pathway or Brite > Unclassified: metabolism > Energy metabolism

Cross-references:
- COG: COG2710
